A compound

Properties:
  Formula: C13H11ClO
  Exact mass: 218.0498
  Mol weight: 218.6788

Name of this compound: 2-Chlorobenzhydrol
KEGG compound C15393

Cross-references:
  PubChem: 17396390
  ChEBI: 79894
  NIKKAJI: J270.005K
